Organism: Arabidopsis thaliana
Source: ATRM (Arabidopsis Transcriptional Regulatory Map)

Activated targets (2):
- WUS (AT2G17950), Homeodomain-like superfamily protein: PMID 12615942
- CLV3 (AT2G27250), CLAVATA3: PMID 12615942

Regulon: ESR1 regulon
Regulator gene: AT1G12980, Integrase-type DNA-binding superfamily protein
